Equation: pseudaminate + CTP = CMP-pseudaminate + diphosphate
Left side:
- pseudaminate: CHEBI:63282; formula C13H21N2O8, charge -1; SMILES CC(=O)N[C@H]([C@@H]1O[C@](O)(C(=O)[O-])C[C@H](O)[C@@H]1NC(C)=O)[C@H](C)O
- CTP [CTP(4−)]: CHEBI:37563; formula C9H12N3O14P3, charge -4; SMILES Nc1ccn([C@@H]2O[C@H](COP(=O)([O-])OP(=O)([O-])OP(=O)([O-])[O-])[C@@H](O)[C@H]2O)c(=O)n1
Right side:
- CMP-pseudaminate: CHEBI:63680; formula C22H32N5O15P, charge -2; SMILES CC(=O)N[C@H]([C@@H]1O[C@](OP(=O)([O-])OC[C@H]2O[C@@H](n3ccc(N)nc3=O)[C@H](O)[C@@H]2O)(C(=O)[O-])C[C@H](O)[C@@H]1NC(C)=O)[C@H](C)O
- diphosphate [diphosphate(3−)]: CHEBI:33019; formula HO7P2, charge -3; SMILES O=P([O-])([O-])OP(=O)([O-])O
Reaction SMILES (left to right): [H][C@@]1([C@@H](NC(C)=O)[C@H](C)O)O[C@](O)(C(=O)[O-])C[C@H](O)[C@@H]1NC(C)=O.NC1=NC(=O)N([C@@H]2O[C@H](COP(=O)([O-])OP(=O)([O-])OP(=O)([O-])[O-])[C@@H](O)[C@H]2O)C=C1>>[H][C@@]1([C@@H](NC(C)=O)[C@H](C)O)O[C@](OP(=O)([O-])OC[C@H]2O[C@@H](N3C=CC(N)=NC3=O)[C@H](O)[C@@H]2O)(C(=O)[O-])C[C@H](O)[C@@H]1NC(C)=O.O=P([O-])([O-])OP(=O)([O-])O
Status: approved, chemically balanced.

Enzymes curated in Swiss-Prot (3 proteins, 3 organisms):
- Campylobacter jejuni subsp. jejuni serotype O:2 (strain ATCC 700819 / NCTC 11168): pseF (Q0P8U6)
- Campylobacter jejuni subsp. jejuni serotype O:23/36 (strain 81-176): pseF (Q2M5Q2)
- Helicobacter pylori (strain ATCC 700392 / 26695) (Campylobacter pylori): HP_0326 (O25093)

Literature: PMID:16751642

Enzyme classification: EC 2.7.7.81, pseudaminic acid cytidylyltransferase
Cross-references: MetaCyc RXN-10003; KEGG R09843
Rhea entry RHEA:32083.
